Reaction: H2O + Phosphatidylethanolamine <-> Ethanolamine + 1,2-Diacyl-sn-glycerol 3-phosphate (SABIO-RK)